Protein ubiquitination in African swine fever virus (isolate Tick/South Africa/Pretoriuskop Pr4/1996) (ASFV)

Class: Protein modification

Member: Ubiquitin-conjugating enzyme E2, gene UBC (Pret-156), UniProt P0C8G4, EC 2.3.2.23
  S-ubiquitinyl-[E1 ubiquitin-activating enzyme]-L-cysteine + [E2 ubiquitin-conjugating enzyme]-L-cysteine = [E1 ubiquitin-activating enzyme]-L-cysteine + S-ubiquitinyl-[E2 ubiquitin-conjugating enzyme]-L-cysteine.
  Cofactors: Mg(2+)
  Location: Host cytoplasm. Host nucleus. Virion
  Function: Accepts ubiquitin from the E1 complex and catalyzes its covalent attachment to other proteins (By similarity). Performs the second step in the ubiquitination reaction that targets specifically a protein for degradation via the proteasome (By similarity). By controlling the ubiquitination status of specific host proteins, the virus may target them to degradation and thereby optimize the viral replication (By similarity). May be implicated in the shutoff of protein synthesis through its interactions with components of the host translation machinery (By similarity). Blocks p65 nuclear translocation upon cytokine stimulation, thereby impairing NF-kappa-B signaling (By similarity). Inhibits type I IFN production and 'Lys-63'-linked polyubiquitination of host TBK1 through binding to host RNF138. This binding enhances the interaction between RNF138 and RNF128 and promotes RNF138-mediated degradation of RNF128. Also inhibits the activation of AP-1 transcription factor (By similarity). Monoubiquitinates the viral protein P15/PIG1 in vitro (By similarity).
  Evidence for the pathway: by similarity
